4-Pyridoxate + Acceptor <=> 2-Methyl-3-hydroxy-5-formylpyridine-4-carboxylate + Reduced acceptor
KEGG reaction R02993

[Equation]
4-Pyridoxate + Acceptor <=> 2-Methyl-3-hydroxy-5-formylpyridine-4-carboxylate + Reduced acceptor

[Compounds]
Acceptor (C00028)
Reduced acceptor (C00030)
4-Pyridoxate (C00847, C8H9NO4)
2-Methyl-3-hydroxy-5-formylpyridine-4-carboxylate (C06050, C8H7NO4)

[Substrate-product pairs]
4-Pyridoxate / 2-Methyl-3-hydroxy-5-formylpyridine-4-carboxylate (RC00116)

[Pathways]
Vitamin B6 metabolism (map00750)
Microbial metabolism in diverse environments (map01120)

[Enzymes]
4-pyridoxic acid dehydrogenase (EC 1.1.99.42)

[Orthologs]
4-pyridoxate dehydrogenase (K18611)

[Comment]
4-pyridoxate dehydrogenase
